TPRG1-AS1 (Homo sapiens): relations recorded in Comparative Toxicogenomics Database

TPRG1-AS1 is affected by propofol [PMID 35238236].